Reaction: 2-(glutathion-S-yl)-2-(1H-indol-3-yl)acetonitrile (MNXM11869) = glutathione (MNXM490899) + dehydro(indole-3-yl)acetonitrile (MNXM819105)
Mass and charge balanced.
Compounds:
- 2-(glutathion-S-yl)-2-(1H-indol-3-yl)acetonitrile (MNXM11869; chebi:64981), C20H22N5O6S, charge -1, SMILES N#CC(SC[C@H](NC(=O)CC[C@H]([NH3+])C(=O)[O-])C(=O)NCC(=O)[O-])C1=CNC2=C1C=CC=C2
- glutathione (MNXM490899; chebi:57925), C10H16N3O6S, charge -1, SMILES [NH3+][C@@H](CCC(=O)N[C@@H](CS)C(=O)NCC(=O)[O-])C(=O)[O-]
- dehydro(indole-3-yl)acetonitrile (MNXM819105; metacycM:CPD-21440), C10H6N2, charge 0, SMILES N#C/C=C1\C=NC2=C1C=CC=C2

The same reaction in each source database:
- MetaCyc: dehydro(indole-3-yl)acetonitrile + glutathione => (glutathion-S-yl)(1H-indol-3-yl)acetonitrile
- ModelSEED: GSH + dehydro(indole-3-yl)acetonitrile = 2-amino-4-({1-[(carboxymethyl)carbamoyl]-2-{[cyano(1H-indol-3-yl)methyl]sulfanyl}ethyl}carbamoyl)butanoic acid

Names: glutathione transferase
EC numbers: 2.5.1.18 (glutathione transferase)
Source identifiers: MetaCyc RXN-11663, ModelSEED rxn47198
MetaNetX MNXR117078
